Enzyme: neoxanthin synthase
EC 5.3.99.9
Class: Isomerases > Intramolecular oxidoreductases > Other intramolecular oxidoreductases
Systematic name: violaxanthin---neoxanthin isomerase (epoxide-opening)
Also called: NSY

## Reaction
  violaxanthin = neoxanthin

## Reactions in KEGG
  9-cis-Violaxanthin <=> 9'-cis-Neoxanthin (R06951)
  Violaxanthin <=> Neoxanthin (R06948)

## Substrates
  violaxanthin

## Products
  neoxanthin

## Pathways
  Carotenoid biosynthesis (map00906)
  Metabolic pathways (map01100)
  Biosynthesis of secondary metabolites (map01110)

## Comment
  The opening of the epoxide ring of violaxanthin generates a chiral allene. Neoxanthin is a precursor of the plant hormone abscisic acid and the last product of carotenoid synthesis in green plants [2].

## Orthologs
  neoxanthin synthase (NSY, K14594)

## History
  EC 5.3.99.9 created 2005

## References
  Al-Babili S et al. Identification of a novel gene coding for neoxanthin synthase from Solanum tuberosum. FEBS Lett 485:168-72 (2000) PMID:11094161
  Bouvier F et al. Identification of neoxanthin synthase as a carotenoid cyclase paralog. Eur J Biochem 267:6346-52 (2000) PMID:11029576
